A mathematical model


Rules and equations
- d(y0)/dt = g0 + c0 + e0
- d(y1)/dt = g1 + e1
- d(y2)/dt = g2 + e2
- d(y3)/dt = g3
- d(y4)/dt = g4
- g0 = h0 * r0
- h0 = {(a00 * y0 + a02 * y2) / (1 + (a00 * y0 + a02 * y2) / S0 * (1 - exp(-(a00 * y0 + a02 * y2) / S0))) if a00 * y0 + a02 * y2 > 0; a00 * y0 + a02 * y2 if a00 * y0 + a02 * y2 <= 0}
- r0 = {1 - exp(S0 * y0^2 / ((a00 * y0 + a02 * y2) * (epsilon - y0)^2)) if y0 < epsilon and a00 * y0 + a02 * y2 < 0; otherwise 1}
- g1 = h1 * r1
- h1 = {(a10 * y0 + a11 * y1 + a12 * y2) / (1 + (a10 * y0 + a11 * y1 + a12 * y2) / S1 * (1 - exp(-(a10 * y0 + a11 * y1 + a12 * y2) / S1))) if a10 * y0 + a11 * y1 + a12 * y2 > 0; a10 * y0 + a11 * y1 + a12 * y2 if a10 * y0 + a11 * y1 + a12 * y2 <= 0}
- r1 = {1 - exp(S1 * y1^2 / ((a10 * y0 + a11 * y1 + a12 * y2) * (epsilon - y1)^2)) if y1 < epsilon and a10 * y0 + a11 * y1 + a12 * y2 < 0; otherwise 1}
- g2 = h2 * r2
- h2 = {(a20 * y0 + a21 * y1 + a22 * y2 + a23 * y3 + a24 * y4) / (1 + (a20 * y0 + a21 * y1 + a22 * y2 + a23 * y3 + a24 * y4) / S2 * (1 - exp(-(a20 * y0 + a21 * y1 + a22 * y2 + a23 * y3 + a24 * y4) / S2))) if a20 * y0 + a21 * y1 + a22 * y2 + a23 * y3 + a24 * y4 > 0; a20 * y0 + a21 * y1 + a22 * y2 + a23 * y3 + a24 * y4 if a20 * y0 + a21 * y1 + a22 * y2 + a23 * y3 + a24 * y4 <= 0}
- r2 = {1 - exp(S2 * y2^2 / ((a20 * y0 + a21 * y1 + a22 * y2 + a23 * y3 + a24 * y4) * (epsilon - y2)^2)) if y2 < epsilon and a20 * y0 + a21 * y1 + a22 * y2 + a23 * y3 + a24 * y4 < 0; otherwise 1}
- g3 = h3 * r3
- h3 = {(a32 * y2 + a33 * y3) / (1 + (a32 * y2 + a33 * y3) / S3 * (1 - exp(-(a32 * y2 + a33 * y3) / S3))) if a32 * y2 + a33 * y3 > 0; a32 * y2 + a33 * y3 if a32 * y2 + a33 * y3 <= 0}
- r3 = {1 - exp(S3 * y3^2 / ((a32 * y2 + a33 * y3) * (epsilon - y3)^2)) if y3 < epsilon and a32 * y2 + a33 * y3 < 0; otherwise 1}
- g4 = h4 * r4
- h4 = {(a42 * y2 + a44 * y4) / (1 + (a42 * y2 + a44 * y4) / S4 * (1 - exp(-(a42 * y2 + a44 * y4) / S4))) if a42 * y2 + a44 * y4 > 0; a42 * y2 + a44 * y4 if a42 * y2 + a44 * y4 <= 0}
- r4 = {1 - exp(S4 * y4^2 / ((a42 * y2 + a44 * y4) * (epsilon - y4)^2)) if y4 < epsilon and a42 * y2 + a44 * y4 < 0; otherwise 1}

Parameters
y0 = 0.4 microg l; S0 = 0.01; y1 = 1.4 microg l; S1 = 0.01; y2 = 1.17 microg l; S2 = 0.01; y3 = 0.95 microg l; S3 = 0.01; y4 = 0.65 microg l; S4 = 0.01; a00 = -0.00843 first order rate constant; a02 = -0.44 first order rate constant
a10 = 0.082 first order rate constant; a11 = -0.004 first order rate constant; a12 = -0.0668 first order rate constant; a20 = 0 first order rate constant; a21 = 0.031 first order rate constant; a22 = -0.0957 first order rate constant; a23 = 0.0576 first order rate constant; a24 = 0.000325 first order rate constant; a32 = 0.00869 first order rate constant; a33 = -0.00857 first order rate constant; a42 = 0.000139 first order rate constant; a44 = -0.000143 first order rate constant
c0 = 0.443 microg l min; e0 = 0 microg l min; e1 = 0 microg l min; e2 = 0 microg l min; epsilon = 0.5 microg l

This is Kyrylov2005_HPAaxis (BioModels MODEL0478740924).

Publication: PMID 16366221

This a model from the article:
Modeling robust oscillatory behavior of the hypothalamic-pituitary-adrenal axis.
Kyrylov V, Severyanova LA, Vieira A. IEEE Trans Biomed Eng. 2005 Dec;52(12):1977-83. 16366221 ,
Abstract:
A mathematical model of the hypothalamic-pituitary-adrenal (HPA) axis of the human endocrine system is proposed. This new model provides an improvement over previous models by introducing two nonlinear factors with physiological relevance: 1) a limit to gland size; 2) rejection of negative hormone concentrations. The result is that the new model is by far the most robust; e.g., it can tolerate at least -50% and +100% perturbations to any of its parameters. This high degree of robustness allows one, for the first time, to model features of the system such as circadian rhythm and response to hormone injections. In addition, relative to its closest predecessor, the model is simpler; it contains only about half of the parameters, and yet achieves more functions. The new model provides opportunities for teaching endocrinology within a biological or medical school context; it may also have applications in modeling and studying HPA axis disorders, for example, related to gland size dynamics, abnormal hormone levels, or stress influences.
This model was taken from the CellML repository and automatically converted to SBML.
The original model was: Kyrylov V, Severyanova LA, Vieira A. (2005) - version02
The original CellML model was created by:
Lloyd, Catherine, May
The University of Auckland
The Bioengineering Institute